Type: synthetic organic

Targets:
- amine oxidase copper containing 3 [AOC3] (inhibitor, irreversible inhibition, selective; pKi 7.4; human; PMID 23943052)
- amine oxidase copper containing 3 [AOC3] (inhibitor, irreversible inhibition, selective; pIC50 8.5; human; PMID 23943052)

Ligand: PXS-4681A